A glycan

Properties:
  Mass: 1375.3 (Cer)
  Composition: (GalNAc3Me)1 (Glc)1 (GlcA4Me)1 (GlcNAc)1 (LFuc)1 (Man)2 (Xyl)1 (Cer)1

Name of this glycan: (GalNAc3Me)1 (Glc)1 (GlcA4Me)1 (GlcNAc)1 (LFuc)1 (Man)2 (Xyl)1 (Cer)1
KEGG glycan G05277

Cross-references:
  CCSD
  GlyTouCan: G07618FQ
  JCGGDB: JCGG-STR031260
